MNXR161722: Phospholipid: diacylglycerol acyltransferase (14:0/20:5(5Z,8Z,11Z,14Z,17Z)/16:0)

Reaction: 1,2-Diacyl-sn-glycerol(14:0/20:5(5Z,8Z,11Z,14Z,17Z)) + Phosphatidylethanolamine(18:2(9Z,12Z)/16:0) = 1-18:2(9Z,12Z)-2-lysophosphatidylethanolamine + Triacylglycerol (14:0/20:5(5Z,8Z,11Z,14Z,17Z)/16:0)
Not balanced or not checked.

The same reaction in each source database:
- BiGG PLDAGAT_MYRS_EPA_PALM_PE_16_c (Phospholipid: diacylglycerol acyltransferase (14:0/20:5(5Z,8Z,11Z,14Z,17Z)/16:0)): 1-18:2(9Z,12Z)-2-lysophosphatidylethanolamine + Triacylglycerol (14:0/20:5(5Z,8Z,11Z,14Z,17Z)/16:0) = 1,2-Diacyl-sn-glycerol(14:0/20:5(5Z,8Z,11Z,14Z,17Z)) + Phosphatidylethanolamine(18:2(9Z,12Z)/16:0)
